3-oxoacyl-[acyl-carrier-protein] synthase (3-oxoacyl-[acyl-carrier-protein] synthase I, KASI, UniProt P52410)

Organism: Arabidopsis thaliana
EC: 2.3.1.41

Function
3-oxoacyl-[acyl-carrier-protein] synthase I is an enzyme in the chloroplast that catalyzes a reaction in fatty acid elongation whereby a 2,3,4-saturated fatty acyl-[acp] is converted into a 3-oxoacyl-[acp]. In Arabidopsis thaliana, the genes KASI, KASII, and KASIII encode for three different isoforms of ketoacyl-[acp] synthase. KASIII accepts only 2C-CoA compounds and KASI will elongate up to 14C.

Reactions catalysed
2,3,4-saturated fatty acyl-[acp]  + Hydrogen Ion + a malonyl-[acp] => 3-Oxoacyl-[acyl-carrier protein] + Carbon dioxide + a holo-[acyl-carrier protein]